Compound: Nororientaline
KEGG compound C05317

Properties
- Formula: C18H21NO4
- Exact mass: 315.1471
- Mol weight: 315.36

Reactions
- S-Adenosyl-L-methionine + 6-O-Methylnorlaudanosoline <=> S-Adenosyl-L-homocysteine + Nororientaline + H+ (R04714, EC 2.1.1.121)

Cross-references
- PubChem: 7699
- ChEBI: 17048
- NIKKAJI: J2.755.463F
